TOMM22 (Homo sapiens): relations recorded in Comparative Toxicogenomics Database
Gene-to-gene relations here were derived automatically, often by joining two papers through a shared chemical. They need not mean that one gene acts on the other.

TOMM22 has its expression controlled by FGF2 [PMID 37664457]; PON1 [PMID 21673326].
TOMM22 has its state changed by AQP7 [PMID 11972053, 32406909]; AQP9 [PMID 11972053, 19341753, 32406909]; AS3MT [PMID 28537708, 32406909]; CTSL [PMID 23968587, 32406909]; GSTO1 [PMID 16930657, 32406909]; PNP [PMID 12928150, 19248796, 32406909]; SLCO1B1 [PMID 16479312, 32406909].
TOMM22 is affected by FR900359 [PMID 37730182]; Lactic Acid [PMID 30851411]; aflatoxin B1 [PMID 27153756]; all-trans-retinoic acid [PMID 33167477]; arsenite(3-) [PMID 32406909]; atrazine [PMID 22378314]; beauvericin [PMID 32407736]; benzo[a]pyrene [PMID 20106945, 27195522]; cobalt dichloride [PMID 19376846]; coumarin [PMID 35688186]; deoxynivalenol [PMID 33890134]; enniatin [PMID 32407736]; ethyl methanesulfonate [PMID 23649840]; ivermectin [PMID 32959892]; menadione [PMID 20044591]; methyl methanesulfonate [PMID 23649840]; paracetamol [PMID 22230336, 25704631]; quercetin [PMID 21632981]; sodium arsenite [PMID 29361514, 34032870]; tunicamycin [PMID 22378314]; valproic acid [PMID 29154799].
TOMM22 is in a complex with G3BP1.